Curated chemical-gene interactions, Comparative Toxicogenomics Database (part 9 of 12)
Organism: Mus musculus

- N-(2-methyl-3-hydroxyphenyl)-5,8,11,14-eicosatetraenamide promotes the reaction [the compound inhibits the reaction [Carrageenan results in increased behavioral response to chemical pain]], in Animal Structures, Foot (PMID 30763598)
- Naloxone inhibits the reaction [the compound inhibits the reaction [Carrageenan results in increased behavioral response to chemical pain]], in Animal Structures, Foot (PMID 30763598)
- the compound inhibits the reaction [Carrageenan results in increased behavioral response to chemical pain], in Animal Structures, Foot (PMID 30763598)
- [pyrazolanthrone co-treated with the compound] affects blood vessel diameter maintenance, in Blood Vessels (PMID 22933112)
- [SB 203580 co-treated with the compound] affects blood vessel diameter maintenance, in Blood Vessels (PMID 22933112)
- U 0126 inhibits the reaction [[pyrazolanthrone co-treated with the compound] affects blood vessel diameter maintenance], in Blood Vessels (PMID 22933112)
- U 0126 inhibits the reaction [[SB 203580 co-treated with the compound] affects blood vessel diameter maintenance], in Blood Vessels (PMID 22933112)
- the compound affects the reaction [[INS1 protein co-treated with Triiodothyronine co-treated with Dexamethasone co-treated with 1-Methyl-3-isobutylxanthine co-treated with Indomethacin] results in increased brown fat cell differentiation], in Adipose Tissue, White, Stromal Cells, Cells, Cultured (PMID 25761413)
- the compound affects cAMP metabolic process, in Liver (PMID 25943029)
- [the compound affects cAMP metabolic process] which results in increased abundance of Cyclic AMP, in Liver (PMID 25943029)
- NFE2L2 protein inhibits the reaction [the compound inhibits the reaction [HMGB1 protein affects cell-cell junction organization]], in Lung, Endothelial Cells, Cells, Cultured (PMID 25979658)
- the compound results in increased cell-cell signaling, in Skin, Cell Line, Tumor (PMID 24449132)
- [Cisplatin co-treated with the compound] results in increased cell death, in Skin, Cell Line, Tumor (PMID 24449132)
- ESR2 gene mutant form inhibits the reaction [the compound inhibits the reaction [Hydrogen Peroxide results in increased cell death]], in Myoblasts, Cell Line (PMID 24361291)
- Fulvestrant inhibits the reaction [the compound inhibits the reaction [Hydrogen Peroxide results in increased cell death]], in Myoblasts, Cell Line (PMID 24361291)
- GJA1 protein affects the reaction [[Cisplatin co-treated with the compound] results in increased cell death], in Skin, Cell Line, Tumor (PMID 24449132)
- [the compound co-treated with Cisplatin] results in increased cell death, in Skin, Cell Line, Tumor (PMID 24449132)
- the compound inhibits the reaction [CDK5R1 protein results in increased cell death], in CA1 Region, Hippocampal, Neurons (PMID 17581637)
- the compound inhibits the reaction [CDK5R1 protein results in increased cell death], in CA3 Region, Hippocampal, Neurons (PMID 17581637)
- the compound inhibits the reaction [Cisplatin results in increased cell death], in Spermatozoa (PMID 28606469)
- the compound inhibits the reaction [Hydrogen Peroxide results in increased cell death], in Myoblasts, Cell Line (PMID 24361291)
- the compound inhibits the reaction [Lipopolysaccharides results in increased cell death], in Brain, Cell Line (PMID 25576658)
- ESR2 protein affects the reaction [the compound inhibits the reaction [Hydrogen Peroxide affects cell death in response to hydrogen peroxide]], in Myoblasts, Cells, Cultured (PMID 23526725)
- Fulvestrant inhibits the reaction [the compound inhibits the reaction [Hydrogen Peroxide affects cell death in response to hydrogen peroxide]], in Myoblasts, Cell Line (PMID 23526725)
- the compound inhibits the reaction [Hydrogen Peroxide affects cell death in response to hydrogen peroxide], in Myoblasts, Cell Line (PMID 23526725)
- SOD2 protein affects the reaction [the compound inhibits the reaction [Hydrogen Peroxide affects cell death in response to hydrogen peroxide]], in Myoblasts, Cell Line (PMID 23526725)
- the compound inhibits the reaction [Tetrachlorodibenzodioxin results in decreased cell differentiation], in T-Lymphocytes (PMID 20715097)
- ESR2 gene mutant form inhibits the reaction [the compound results in decreased cell population proliferation], in Myoblasts, Cell Line (PMID 24361291)
- Fulvestrant inhibits the reaction [the compound results in decreased cell population proliferation], in Myoblasts, Cell Line (PMID 24361291)
- inauzhin inhibits the reaction [the compound inhibits the reaction [Sodium Fluoride results in decreased cell population proliferation]], in Ameloblasts, Cell Line (PMID 24296261)
- Niacinamide inhibits the reaction [the compound inhibits the reaction [[Hydrogen Peroxide co-treated with Staurosporine] results in decreased cell population proliferation]], in Neurons, Cell Line (PMID 23293585)
- the compound affects cell population proliferation, in Neurons, Cell Line, Tumor (PMID 24254769)
- the compound inhibits the reaction [Benzo(a)pyrene results in increased cell population proliferation], in Fibroblasts, Cell Line, Transformed (PMID 28533128)
- the compound inhibits the reaction [[Doxorubicin results in decreased cell population proliferation] which results in decreased expression of PCNA protein], in Ovarian Follicle, Granulosa Cells (PMID 36925030)
- the compound inhibits the reaction [[Doxorubicin results in decreased cell population proliferation] which results in decreased expression of PCNA protein], in Ovarian Follicle, Theca Cells (PMID 36925030)
- the compound inhibits the reaction [[Hydrogen Peroxide co-treated with Staurosporine] results in decreased cell population proliferation], in Neurons, Cell Line (PMID 23293585)
- the compound inhibits the reaction [Hydrogen Peroxide results in decreased cell population proliferation], in Retina, Ganglia, Cells, Cultured (PMID 23293585)
- the compound inhibits the reaction [Pyruvaldehyde results in decreased cell population proliferation], in Blastocyst Inner Cell Mass (PMID 21793156)
- the compound inhibits the reaction [Sodium Fluoride results in decreased cell population proliferation], in Ameloblasts, Cell Line (PMID 24296261)
- the compound inhibits the reaction [Tetradecanoylphorbol Acetate results in increased cell population proliferation], in Skin (PMID 26100520)
- the compound inhibits the reaction [ZMPSTE24 gene mutant form results in decreased cell population proliferation], in Bone Marrow, Stromal Cells (PMID 23217256)
- the compound promotes the reaction [Cisplatin results in decreased cell population proliferation], in Skin, Cell Line, Tumor (PMID 24449132)
- the compound promotes the reaction [Ursolic Acid inhibits the reaction [Tetradecanoylphorbol Acetate results in increased cell population proliferation]], in Skin (PMID 26100520)
- the compound results in decreased cell population proliferation, in Urinary Bladder, Cell Line, Tumor (PMID 24587049)
- the compound results in decreased cell population proliferation, in Macrophages, Cell Line, Tumor (PMID 23227865)
- the compound results in decreased cell population proliferation, in Myoblasts, Skeletal, Cell Line (PMID 23042952)
- the compound results in decreased cell population proliferation, in Myoblasts, Cell Line (PMID 24361291)
- the compound results in decreased cell population proliferation, in Embryonic Structures, Fibroblasts, Cell Line (PMID 24361291)
- the compound results in decreased cell population proliferation, in Brain, Cell Line, Tumor (PMID 25505154)
- the compound results in decreased cell population proliferation, in 3T3-L1 Cells (PMID 22137261)
- SIRT1 mutant form inhibits the reaction [the compound inhibits the reaction [Hydrogen Peroxide results in decreased cell population proliferation]], in Retina, Ganglia, Cells, Cultured (PMID 23293585)
- SIRT1 mutant form inhibits the reaction [the compound inhibits the reaction [ZMPSTE24 gene mutant form results in decreased cell population proliferation]], in Bone Marrow, Stromal Cells (PMID 23217256)
- SOD2 gene mutant form inhibits the reaction [the compound results in decreased cell population proliferation], in Embryonic Structures, Fibroblasts, Cell Line (PMID 24361291)
- Ursolic Acid promotes the reaction [the compound inhibits the reaction [Tetradecanoylphorbol Acetate results in increased cell population proliferation]], in Skin (PMID 26100520)
- the compound inhibits the reaction [lipopolysaccharide, Escherichia coli O111 B4 results in decreased cell redox homeostasis], in Adrenal Glands (PMID 27052214)
- the compound inhibits the reaction [[lipopolysaccharide, Escherichia coli O111 B4 results in decreased cell redox homeostasis] which results in decreased abundance of Antioxidants], in Adrenal Glands (PMID 27052214)
- the compound results in increased cell redox homeostasis, in Liver (PMID 25952010)
- the compound results in increased cell redox homeostasis, in Kidney (PMID 25952010)
- the compound results in increased cell redox homeostasis, in Muscle, Skeletal (PMID 25952010)
- the compound results in increased cell redox homeostasis, in Heart (PMID 25952010)
- the compound results in increased cell redox homeostasis, in Brain (PMID 25952010)
- the compound inhibits the reaction [[Rotenone affects cellular iron ion homeostasis] which results in increased abundance of Iron], in Microglia, Cell Line, Transformed (PMID 34391968)
- the compound inhibits the reaction [[[Rotenone affects cellular iron ion homeostasis] which results in increased abundance of Iron] which results in increased ferroptosis], in Microglia, Cell Line, Transformed (PMID 34391968)
- NFE2L2 protein affects the reaction [the compound results in increased cellular metabolic process], in Hippocampus, Neurons, Cell Line, Transformed (PMID 36584933)
- the compound inhibits the reaction [Cadmium results in decreased cellular metabolic process], in Kidney Tubules, Cell Line, Transformed (PMID 28286268)
- the compound inhibits the reaction [hydroquinone results in decreased cellular metabolic process], in Hepatocytes, Cells, Cultured (PMID 23202692)
- the compound inhibits the reaction [Rotenone results in decreased cellular metabolic process], in Microglia, Cell Line, Transformed (PMID 34391968)
- the compound results in increased cellular metabolic process, in Hippocampus, Neurons, Cell Line, Transformed (PMID 36584933)
- SIRT3 protein affects the reaction [the compound inhibits the reaction [Cadmium results in decreased cellular metabolic process]], in Kidney Tubules, Cell Line, Transformed (PMID 28286268)
- the compound results in decreased cellular response to blue light, in Photoreceptor Cells, Vertebrate, Cell Line (PMID 24690313)
- [the compound results in decreased cellular response to blue light] which results in decreased positive regulation of cell death, in Photoreceptor Cells, Vertebrate, Cell Line (PMID 24690313)
- [the compound results in decreased cellular response to blue light] which results in decreased positive regulation of reactive oxygen species biosynthetic process, in Photoreceptor Cells, Vertebrate, Cell Line (PMID 24690313)
- [the compound results in decreased cellular response to blue light] which results in increased positive regulation of cell population proliferation, in Photoreceptor Cells, Vertebrate, Cell Line (PMID 24690313)
- the compound inhibits the reaction [Acrylamide results in increased cellular response to DNA damage stimulus], in Germ Cells (PMID 27174446)
- the compound inhibits the reaction [Acrylamide results in increased cellular response to DNA damage stimulus], in Spermatozoa (PMID 27174446)
- the compound inhibits the reaction [Cisplatin results in increased cellular response to DNA damage stimulus] (PMID 28606469)
- the compound inhibits the reaction [POR protein affects the reaction [Benzo(a)pyrene results in increased cellular response to DNA damage stimulus]], in Liver (PMID 28111842)
- the compound results in increased cellular response to DNA damage stimulus, in Spermatozoa (PMID 27174446)
- [the compound results in increased activity of NFE2L2 protein] which results in decreased cellular response to insulin stimulus, in Liver (PMID 24036142)
- [the compound results in increased activity of NFE2L2 protein] which results in decreased cellular response to insulin stimulus, in Muscle, Skeletal (PMID 24036142)
- the compound affects cellular response to UV-B, in Skin (PMID 15469386)
- [the compound affects cellular response to UV-B] which results in decreased expression of and results in decreased phosphorylation of BIRC5 protein, in Skin (PMID 15469386)
- [the compound affects cellular response to UV-B] which results in decreased expression of BIRC5 mRNA, in Skin (PMID 15469386)
- [the compound affects cellular response to UV-B] which results in decreased expression of MKI67 protein, in Skin (PMID 15469386)
- [the compound affects cellular response to UV-B] which results in decreased expression of ODC1 protein, in Skin (PMID 15469386)
- [the compound affects cellular response to UV-B] which results in decreased expression of PTGS2 protein, in Skin (PMID 15469386)
- [the compound affects cellular response to UV-B] which results in decreased positive regulation of cell population proliferation, in Skin (PMID 15469386)
- [the compound affects cellular response to UV-B] which results in increased expression of DIABLO protein, in Skin (PMID 15469386)
- [the compound affects cellular response to UV-B] which results in increased positive regulation of apoptotic process, in Skin (PMID 15469386)
- 3-((3-trifluoromethyl)phenyl)-5-((3-carboxyphenyl)methylene)-2-thioxo-4-thiazolidinone inhibits the reaction [Colforsin promotes the reaction [the compound results in increased chloride transport]], in Nose, Epithelial Cells (PMID 25946147)
- CFTR protein affects the reaction [the compound results in increased chloride transport], in Nose, Epithelial Cells (PMID 25946147)
- Colforsin promotes the reaction [the compound results in increased chloride transport], in Nose, Epithelial Cells (PMID 25946147)
- the compound affects the reaction [Colforsin results in increased chloride transport], in Nose, Epithelial Cells (PMID 25946147)
- the compound results in increased chloride transport, in Nose, Epithelial Cells (PMID 25946147)
- the compound affects cholesterol homeostasis, in Plasma (PMID 23337345)
- the compound results in increased cholesterol homeostasis, in Serum (PMID 25954969)
- [the compound results in increased cholesterol homeostasis] which results in decreased abundance of Cholesterol, in Serum (PMID 25954969)
- the compound inhibits the reaction [Dietary Fats results in decreased circadian regulation of gene expression], in Liver (PMID 25640840)
- the compound inhibits the reaction [[Dietary Fats results in decreased circadian regulation of gene expression] which affects the expression of ACACA mRNA], in Liver (PMID 25640840)
- the compound inhibits the reaction [[Dietary Fats results in decreased circadian regulation of gene expression] which affects the expression of BMAL1 mRNA], in Liver (PMID 25640840)
- the compound inhibits the reaction [[Dietary Fats results in decreased circadian regulation of gene expression] which affects the expression of CLOCK mRNA], in Liver (PMID 25640840)
- the compound inhibits the reaction [[Dietary Fats results in decreased circadian regulation of gene expression] which affects the expression of FAS mRNA], in Liver (PMID 25640840)
- the compound inhibits the reaction [[Dietary Fats results in decreased circadian regulation of gene expression] which affects the expression of PER2 mRNA], in Liver (PMID 25640840)
- the compound inhibits the reaction [[Dietary Fats results in decreased circadian regulation of gene expression] which affects the expression of PPARA mRNA], in Liver (PMID 25640840)
- the compound inhibits the reaction [[Dietary Fats results in decreased circadian regulation of gene expression] which affects the expression of SIRT1 mRNA], in Liver (PMID 25640840)
- the compound inhibits the reaction [[Dietary Fats results in decreased circadian regulation of gene expression] which affects the expression of SREBF1 mRNA], in Liver (PMID 25640840)
- the compound inhibits the reaction [lipopolysaccharide, Escherichia coli O111 B4 results in increased collagen biosynthetic process], in Lung (PMID 25234611)
- the compound inhibits the reaction [[Cadmium affects creatinine metabolic process] which results in increased abundance of Creatinine], in Serum (PMID 28286268)
- the compound inhibits the reaction [[glyoxylic acid affects creatinine metabolic process] which results in increased abundance of Creatinine], in Serum (PMID 34333021)
- the compound inhibits the reaction [potassium oxonate results in decreased creatinine metabolic process], in Serum (PMID 22865646)
- [the compound co-treated with Tetracyclines] inhibits the reaction [Paraquat results in decreased cytochrome-c oxidase activity], in Brain, Mitochondria (PMID 28090784)
- the compound inhibits the reaction [Benzo(a)pyrene results in decreased cytochrome-c oxidase activity], in Pancreas, Mitochondria (PMID 30165701)
- the compound inhibits the reaction [Paraquat results in decreased cytochrome-c oxidase activity], in Brain, Mitochondria (PMID 28090784)
- the compound inhibits the reaction [norisoboldine inhibits the reaction [TNFSF11 protein results in decreased cytoplasmic sequestering of NF-kappaB]], in RAW 264.7 Cells (PMID 26221077)
- the compound inhibits the reaction [norisoboldine inhibits the reaction [[TNFSF11 protein results in decreased cytoplasmic sequestering of NF-kappaB] which affects the localization of RELA protein]], in RAW 264.7 Cells (PMID 26221077)
- the compound results in decreased defense response to Gram-negative bacterium, in RAW 264.7 Cells (PMID 25977379)
- [the compound results in decreased defense response to Gram-negative bacterium] which results in decreased expression of PTGS2, in RAW 264.7 Cells (PMID 25977379)
- [the compound results in decreased defense response to Gram-negative bacterium] which results in decreased positive regulation of I-kappaB kinase/NF-kappaB signaling, in RAW 264.7 Cells (PMID 25977379)
- the compound inhibits the reaction [[Rotenone results in increased detection of oxidative stress] which results in decreased abundance of Glutathione], in Microglia, Cell Line, Transformed (PMID 34391968)
- the compound inhibits the reaction [[Rotenone results in increased detection of oxidative stress] which results in increased abundance of Malondialdehyde], in Microglia, Cell Line, Transformed (PMID 34391968)
- the compound inhibits the reaction [[Rotenone results in increased detection of oxidative stress] which results in increased abundance of Reactive Oxygen Species], in Microglia, Cell Line, Transformed (PMID 34391968)
- the compound inhibits the reaction [[[sodium arsenate results in increased abundance of Arsenic] which results in increased detection of oxidative stress] which results in decreased abundance of Glutathione] (PMID 37759824)
- bafilomycin A1 inhibits the reaction [the compound inhibits the reaction [Streptozocin results in increased DNA modification]], in Heart (PMID 24889822)
- bafilomycin A1 inhibits the reaction [the compound inhibits the reaction [[Streptozocin results in increased DNA modification] which results in increased abundance of 8-Hydroxy-2'-Deoxyguanosine]], in Heart (PMID 24889822)
- the compound inhibits the reaction [[Doxorubicin results in increased DNA modification] which results in increased expression of H2AX protein], in Ovarian Follicle (PMID 36925030)
- the compound inhibits the reaction [Streptozocin results in increased DNA modification], in Heart (PMID 24889822)
- the compound inhibits the reaction [[Streptozocin results in increased DNA modification] which results in increased abundance of 8-Hydroxy-2'-Deoxyguanosine], in Heart (PMID 24889822)
- the compound inhibits the reaction [Pyruvaldehyde results in decreased embryo development], in Blastocyst (PMID 21793156)
- the compound inhibits the reaction [Pyruvaldehyde results in decreased embryo implantation], in Blastocyst (PMID 21793156)
- the compound results in decreased embryonic morphogenesis, in Embryonal Carcinoma Stem Cells, Embryoid Bodies (PMID 29990529)
- the compound affects energy homeostasis, in Brain, Cell Line, Tumor (PMID 23934760)
- the compound results in decreased eosinophil extravasation, in Maxillary Sinus, Eosinophils (PMID 23751068)
- the compound inhibits the reaction [lipopolysaccharide, Escherichia coli O111 B4 results in increased epithelial to mesenchymal transition], in Lung (PMID 25234611)
- the compound inhibits the reaction [INS protein results in increased establishment of protein localization to plasma membrane], in 3T3-L1 Cells (PMID 30591588)
- the compound inhibits the reaction [[INS protein results in increased establishment of protein localization to plasma membrane] which affects the localization of SLC2A4 protein], in 3T3-L1 Cells (PMID 30591588)
- the compound inhibits the reaction [Arsenic Trioxide results in decreased exploration behavior] (PMID 34050381)
- the compound analog results in decreased fat cell differentiation, in 3T3 Cells (PMID 24779192)
- the compound inhibits the reaction [[1-Methyl-3-isobutylxanthine co-treated with Dexamethasone co-treated with INS protein] results in increased fat cell differentiation], in 3T3-L1 Cells (PMID 30920877)
- the compound inhibits the reaction [[Dexamethasone co-treated with 1-Methyl-3-isobutylxanthine co-treated with INS1 protein] results in increased fat cell differentiation], in 3T3-L1 Cells (PMID 25338179)
- the compound results in decreased fat cell differentiation, in 3T3 Cells (PMID 23748787)
- the compound results in decreased fat pad development, in Adipose Tissue, White (PMID 25761413)
- the compound affects fatty acid biosynthetic process (PMID 24722352)
- the compound inhibits the reaction [Dietary Fats results in increased fatty acid derivative biosynthetic process], in Mammary Glands, Animal (PMID 29197120)
- the compound inhibits the reaction [[Dietary Fats results in increased fatty acid derivative biosynthetic process] which results in increased abundance of 13-hydroxy-9,11-octadecadienoic acid], in Mammary Glands, Animal (PMID 29197120)
- the compound inhibits the reaction [[Dietary Fats results in increased fatty acid derivative biosynthetic process] which results in increased abundance of Dinoprost], in Mammary Glands, Animal (PMID 29197120)
- the compound inhibits the reaction [Dietary Fats results in decreased fatty acid homeostasis], in Liver (PMID 30745416)
- the compound inhibits the reaction [[Dietary Fats results in decreased fatty acid homeostasis] which results in increased abundance of Fatty Acids, Nonesterified], in Liver (PMID 30745416)
- the compound inhibits the reaction [[Methionine deficiency co-treated with Choline deficiency] results in decreased fatty acid homeostasis], in Liver (PMID 30745416)
- the compound inhibits the reaction [[[Methionine deficiency co-treated with Choline deficiency] results in decreased fatty acid homeostasis] which results in increased abundance of Fatty Acids, Nonesterified], in Liver (PMID 30745416)
- [the compound results in increased oxidation of NAD] which affects fatty acid oxidation, in Liver (PMID 24178296)
- SIRT3 protein affects the reaction [[the compound results in increased oxidation of NAD] which affects fatty acid oxidation], in Liver (PMID 24178296)
- the compound inhibits the reaction [Acrolein results in increased ferroptosis], in Insulin-Secreting Cells, Cell Line (PMID 34813903)
- the compound inhibits the reaction [erastin results in increased ferroptosis], in Hippocampus, Neurons, Cell Line, Transformed (PMID 36584933)
- the compound inhibits the reaction [NFE2L2 protein affects the reaction [erastin results in increased ferroptosis]], in Hippocampus, Neurons, Cell Line, Transformed (PMID 36584933)
- the compound inhibits the reaction [NFE2L2 protein affects the reaction [RSL3 compound results in increased ferroptosis]], in Hippocampus, Neurons, Cell Line, Transformed (PMID 36584933)
- the compound inhibits the reaction [RSL3 compound results in increased ferroptosis], in Hippocampus, Neurons, Cell Line, Transformed (PMID 36584933)
- the compound inhibits the reaction [Sodium Glutamate results in increased fructosamine biosynthetic process], in Plasma (PMID 28708105)
- the compound inhibits the reaction [Pyruvic Acid promotes the reaction [Sodium Glutamate results in increased gluconeogenesis]], in Plasma (PMID 28708105)
- the compound inhibits the reaction [Sodium Glutamate results in increased gluconeogenesis], in Plasma (PMID 28708105)
- the compound results in increased glucose catabolic process, in Heart (PMID 25394648)
- the compound affects glucose homeostasis, in Blood (PMID 24036142, 24722352, 24812660)
- the compound inhibits the reaction [3,4,3',4'-tetrachlorobiphenyl affects glucose homeostasis], in Adipose Tissue (PMID 24231106)
- the compound inhibits the reaction [Dietary Fats results in decreased glucose homeostasis], in Serum (PMID 30745416)
- the compound inhibits the reaction [[Dietary Fats results in decreased glucose homeostasis] which results in increased abundance of Blood Glucose], in Serum (PMID 30745416)
- the compound inhibits the reaction [[Dietary Fats results in decreased regulation of circadian rhythm] which affects glucose homeostasis], in Blood (PMID 25640840)
- the compound analog results in increased glucose import across plasma membrane, in Myoblasts, Cell Line (PMID 23748787)
- the compound inhibits the reaction [Cisplatin results in decreased glutathione biosynthetic process] (PMID 28606469)
- the compound inhibits the reaction [Dietary Fats results in decreased glutathione biosynthetic process], in Heart (PMID 27260466)
- the compound inhibits the reaction [Paraquat results in decreased glutathione biosynthetic process], in Lung (PMID 26708779)
- the compound inhibits the reaction [[titanium dioxide results in decreased glutathione biosynthetic process] which results in decreased abundance of Glutathione], in Serum (PMID 31298478)
- the compound inhibits the reaction [[titanium dioxide results in decreased glutathione biosynthetic process] which results in decreased abundance of Glutathione], in Liver (PMID 31298478)
- the compound results in decreased glutathione derivative biosynthetic process, in Heart (PMID 25952010)
- the compound results in increased glutathione derivative biosynthetic process, in Liver (PMID 25952010)
- the compound affects glutathione metabolic process, in Brain (PMID 25952010)
- the compound affects glutathione metabolic process, in Muscle, Skeletal (PMID 25952010)
- the compound affects glutathione metabolic process, in Liver (PMID 25952010)
- [the compound affects glutathione metabolic process] which results in increased abundance of Glutathione, in Brain (PMID 25952010)
- [the compound affects glutathione metabolic process] which results in increased abundance of Glutathione, in Muscle, Skeletal (PMID 25952010)
- [the compound affects glutathione metabolic process] which results in increased abundance of Glutathione, in Liver (PMID 25952010)
- [the compound co-treated with Tetracyclines] inhibits the reaction [[Paraquat affects glutathione metabolic process] which results in decreased abundance of Glutathione], in Brain (PMID 28090784)
- [the compound co-treated with Tetracyclines] inhibits the reaction [[Paraquat affects glutathione metabolic process] which results in decreased abundance of Glutathione], in Liver (PMID 28090784)
- [the compound co-treated with Tetracyclines] inhibits the reaction [[Paraquat affects glutathione metabolic process] which results in decreased abundance of Glutathione], in Lung (PMID 28090784)
- the compound inhibits the reaction [Acetaminophen results in increased glutathione metabolic process], in Liver (PMID 25956474)
- the compound inhibits the reaction [[Acetaminophen results in increased glutathione metabolic process] which results in decreased abundance of Glutathione], in Liver (PMID 25956474)
- the compound inhibits the reaction [[Acrolein affects glutathione metabolic process] which results in decreased abundance of Glutathione], in Insulin-Secreting Cells, Cell Line (PMID 34813903)
- the compound inhibits the reaction [Arginine results in increased glutathione metabolic process], in Pancreas (PMID 34423886)
- the compound inhibits the reaction [[Arginine results in increased glutathione metabolic process] which results in decreased abundance of Glutathione], in Pancreas (PMID 34423886)
- the compound inhibits the reaction [Ceruletide results in increased glutathione metabolic process], in Pancreas (PMID 34423886)
- the compound inhibits the reaction [[Ceruletide results in increased glutathione metabolic process] which results in decreased abundance of Glutathione], in Pancreas (PMID 34423886)
- the compound inhibits the reaction [Iron-Dextran Complex results in increased glutathione metabolic process], in Liver (PMID 34044072)
- the compound inhibits the reaction [[Iron-Dextran Complex results in increased glutathione metabolic process] which results in decreased abundance of Glutathione], in Liver (PMID 34044072)
- the compound inhibits the reaction [[Paraquat affects glutathione metabolic process] which results in decreased abundance of Glutathione], in Liver (PMID 28090784)

Compound: Resveratrol (MeSH D000077185)
